Organism: Pseudomonas aeruginosa PAO1
Source: PAMDB

Proteins:
Phosphoenolpyruvate carboxylase (ppc, PA3687); isocitrate dehydrogenase (idh, PA2624); Enolase (eno, PA3635); Isocitrate dehydrogenase [NADP] (icd, PA2623); Aconitate hydratase 2 (acnB, PA1787); Pyruvate kinase I (pykF, PA1498); Formate dehydrogenase, nitrate-inducible, cytochrome b556(fdn) subunit (fdnI, PA4810); Dihydrolipoyllysine-residue acetyltransferase component of pyruvate dehydrogenase complex (aceF, PA5016); Formate dehydrogenase, nitrate-inducible, iron-sulfur subunit (fdnH, PA4811); Citrate synthase (gltA, PA1580); dihydrolipoamide dehydrogenase 3 LPD-3 (lpd3, PA4829); Pyruvate kinase II (pykA, PA4329); Aconitate hydratase 1 (acnA, PA1562); 2-methylcitrate synthase (prpC, PA0795); fumarate hydratase fumarase (fumC1, PA4470); Fumarate hydratase class II (fumC, PA0854); probable aconitate hydratase probable aconitase (PA0794); probable L-malate dehydrogenase; NADPH-dependent delta1-piperideine-2-carboxylate/delta1-pyrroline-2-carboxylate reductase (dpkA, PA1252); probable pyruvate dehydrogenase E1 component, alpha subunit (PA3417); probable fumarase probable fumarate hydratase (PA4333); probable pyruvate dehydrogenase E1 component, beta chain (PA3416); ferredoxin I (fdxA, PA3621)

Metabolites:
Hydrogen ion; Hydrogen (gas); ADP; ATP; Water; NADH; NADPH; NAD+; NADP+; phosphate; coenzyme A; Carbon dioxide; formate; acetyl-CoA; pyruvate; Hydrogen carbonate; fumarate; oxaloacetate; succinate; (S)-malate; phosphoenolpyruvate; cis-aconitate; alpha-Ketoglutarate; citrate; D-threo-isocitrate; 2-phospho-D-glycerate

Reactions of these enzymes among the pathway's metabolites:
1. oxaloacetate + phosphate <=> phosphoenolpyruvate + hydrogen carbonate; enzyme: Phosphoenolpyruvate carboxylase (ppc)

Pathway: anaerobic respiration (ANARESP1-PWY)